RHEA:33707: L-threonine kinase

Enzyme classification: EC 2.7.1.177, L-threonine kinase
Equation: L-threonine + ATP = O-phospho-L-threonine + ADP + H(+)
Left side:
- L-threonine [L-threonine zwitterion]: CHEBI:57926; formula C4H9NO3, charge 0; SMILES C[C@@H](O)[C@H]([NH3+])C(=O)[O-]
- ATP [ATP(4−)]: CHEBI:30616; formula C10H12N5O13P3, charge -4; SMILES Nc1ncnc2c1ncn2[C@@H]1O[C@H](COP(=O)([O-])OP(=O)([O-])OP(=O)([O-])[O-])[C@@H](O)[C@H]1O
Right side:
- O-phospho-L-threonine [O-phosphonato-L-threonine(2−)]: CHEBI:58675; formula C4H8NO6P, charge -2; SMILES C[C@@H](OP(=O)([O-])[O-])[C@H]([NH3+])C(=O)[O-]
- ADP [ADP(3−)]: CHEBI:456216; formula C10H12N5O10P2, charge -3; SMILES Nc1ncnc2c1ncn2[C@@H]1O[C@H](COP(=O)([O-])OP(=O)([O-])[O-])[C@@H](O)[C@H]1O
- H(+) [hydron]: CHEBI:15378; formula H, charge 1; SMILES [H+]
Reaction SMILES (left to right): C[C@@H](O)[C@H]([NH3+])C(=O)[O-].NC1=NC=NC2=C1N=CN2[C@@H]1O[C@H](COP(=O)([O-])OP(=O)([O-])OP(=O)([O-])[O-])[C@@H](O)[C@H]1O>>C[C@@H](OP(=O)([O-])[O-])[C@H]([NH3+])C(=O)[O-].NC1=NC=NC2=C1N=CN2[C@@H]1O[C@H](COP(=O)([O-])OP(=O)([O-])[O-])[C@@H](O)[C@H]1O.[H+]
Status: approved, chemically balanced.
Cross-references: MetaCyc RXN-8626; KEGG R06531

Enzymes curated in Swiss-Prot (2 proteins, 2 organisms):
- Salmonella typhimurium (strain LT2 / SGSC1412 / ATCC 700720): pduX, L-threonine kinase (Q9XDM4; experimental; PMID:18308727, PMID:19509296)
- Citrobacter freundii: pduX, L-threonine kinase (B1VB82; by similarity)

Literature: PMID:38456538, PMID:18308727, PMID:19509296
